RHEA:16625: hydrogen-sulfide S-acetyltransferase

Enzyme classification: EC 2.3.1.10, hydrogen-sulfide S-acetyltransferase
Equation: hydrogen sulfide + acetyl-CoA = thioacetate + CoA
Left side:
- hydrogen sulfide [hydrosulfide]: CHEBI:29919; formula HS, charge -1; SMILES [SH-]
- acetyl-CoA [acetyl-CoA(4−)]: CHEBI:57288; formula C23H34N7O17P3S, charge -4; SMILES CC(=O)SCCNC(=O)CCNC(=O)[C@H](O)C(C)(C)COP(=O)([O-])OP(=O)([O-])OC[C@H]1O[C@@H](n2cnc3c(N)ncnc32)[C@H](O)[C@@H]1OP(=O)([O-])[O-]
Right side:
- thioacetate: CHEBI:30320; formula C2H3OS, charge -1; SMILES CC(=O)[S-]
- CoA [coenzyme A(4−)]: CHEBI:57287; formula C21H32N7O16P3S, charge -4; SMILES CC(C)(COP(=O)([O-])OP(=O)([O-])OC[C@H]1O[C@@H](n2cnc3c(N)ncnc32)[C@H](O)[C@@H]1OP(=O)([O-])[O-])[C@@H](O)C(=O)NCCC(=O)NCCS
Reaction SMILES (left to right): [H][S-].CC(=O)SCCNC(=O)CCNC(=O)[C@H](O)C(C)(C)COP(=O)([O-])OP(=O)([O-])OC[C@H]1O[C@@H](N2C=NC3=C2N=CN=C3N)[C@H](O)[C@@H]1OP(=O)([O-])[O-]>>CC(=O)[S-].CC(C)(COP(=O)([O-])OP(=O)([O-])OC[C@H]1O[C@@H](N2C=NC3=C2N=CN=C3N)[C@H](O)[C@@H]1OP(=O)([O-])[O-])[C@@H](O)C(=O)NCCC(=O)NCCS
Status: approved, chemically balanced.
Gene Ontology function: GO:0047986 hydrogen-sulfide S-acetyltransferase activity
Cross-references: MetaCyc HYDROGEN-SULFIDE-S-ACETYLTRANSFERASE-RXN; KEGG R01850

Literature: PMID:13221570
